A KEGG ortholog group

Pathways
  NF-kappa B signaling pathway (map04064)
  Complement and coagulation cascades (map04610)
  Transcriptional misregulation in cancer (map05202)
  Proteoglycans in cancer (map05205)
  MicroRNAs in cancer (map05206)
  Prostate cancer (map05215)

Diseases
  Bleeding disorder platelet-type (H01235)

Functional classification
  KEGG Orthology (KO) > Brite Hierarchies > Protein families: metabolism > Peptidases and inhibitors
  KEGG Orthology (KO) > Brite Hierarchies > Protein families: signaling and cellular processes > Glycosaminoglycan binding proteins
  Enzymes > 3. Hydrolases > 3.4  Acting on peptide bonds (peptidases) > 3.4.21  Serine endopeptidases > 3.4.21.73  u-plasminogen activator
  Peptidases and inhibitors > Serine peptidases > Family S1: chymotrypsin family
  Glycosaminoglycan binding proteins > Heparan sulfate / Heparin > Coagulation and fibrinolysis

The ortholog described above: urokinase plasminogen activator
KEGG ortholog K01348
Symbol: PLAU
EC: 3.4.21.73

Genes in model organisms
  Homo sapiens (human): PLAU
  Mus musculus (house mouse): Plau
  Rattus norvegicus (rat): Plau
  Danio rerio (zebrafish): plaub

References
  Riemenschneider M et al. A functional polymorphism within plasminogen activator urokinase (PLAU) is associated with Alzheimer's disease. Hum Mol Genet 15:2446-56 (2006) doi:10.1093/hmg/ddl167
